EC 2.7.1.17: xylulokinase (BRENDA) (part 2 of 2)
Reaction: ATP + D-xylulose = ADP + D-xylulose 5-phosphate

Function:
- malfunction (disruption of XYL3 results in both loss of xylitol utilization and marked decrease in xylose utilization); Kluyveromyces marxianus [Wang 2011]
- metabolism (the enzyme catalyses the last step of the glucuronate-xylulose pathway); Homo sapiens [Bunker 2012]
- metabolism (the enzyme is critical for xylose and xylitol utilization); Kluyveromyces marxianus [Wang 2011]
- physiological function (engineered Saccharomyces cerevisiae overexpressing GRE3, XYL2, and XYL3 can ferment xylose as well as a mixture of glucose and xylose with higher ethanol yields and productivities than those of an isogenic strain overexpressing XYL1, XYL2, and XYL3 under oxygen-limited conditions); Scheffersomyces stipitis [Kim 2013]

Expression:
- up-regulated (enzyme is induced by L-arabinose as well as D-xylose and the induction is repressed in the presence of D-glucose); Mucor circinelloides [Komeda 2014]

Localisation:
- chloroplast; Arabidopsis thaliana [Hemmerlin 2006]
- cytosol; Klebsiella aerogenes, Arabidopsis thaliana [Neuberger 1981, Hemmerlin 2006]

Source tissue:
- cell culture (Pseudomonas strain S12 containing xylose isomerase gene and xylulokinase gene from Escherichia coli strain DH5 alpha); Escherichia coli [Meijnen 2008]
- chemostat culture (xylulokinase activity is absent during glucose metabolism but is detectable during simultaneous utilization of xylulose and glucose); Saccharomyces cerevisiae [Jeppsson 1996]
- liver; Bos taurus [Hickman 1958]
- whole plant; Arabidopsis thaliana [Hemmerlin 2006]

Variants:
- Escherichia coli xylulokinase gene xylB is PCR-amplified from Escherichia coli genomic DNA, genes of interest are cloned downstream of a tac promoter and upstream of a transcription termination sequence into the medium copy vector pLOI3809, transforming plasmid into a DELTAxylB mutant E. coli strain (PC07); Escherichia coli [Akinterinwa 2009b]
- Pichia stipitis xylulokinase gene (XYL3) is PCR-amplified from Pichia stipitis (strain UC7) genomic DNA, genes of interest are cloned downstream of a tac promoter and upstream of a transcription termination sequence into the medium copy vector pLOI3809, transforming plasmid into a DELTAxylB mutant Escherichia coli strain (PC07), determine whether an alternative xylulokinase (one not expected to act on xylitol) could functionally replace XylB in Escherichia coli, Xyl3 shares only 23% amino acid sequence identity with Escherichia coli XylB; Escherichia coli [Akinterinwa 2009a]
- construction of efficient xylose-fermenting Saccharomyces cerevisiae strain DXS through a synthetic isozyme system of xylose reductase from Scheffersomyces stipitis. The xylose-metabolic genes XYL1 (EC 1.1.1.307), XYL2 (EC 1.1.1.9), and XYL3 from Scheffersomyces stipitis are introduced into Saccharomyces cerevisiae. Construction of control strains SR6 and MM through random integration of the XR (NADPH) or mXR (NADH) expression cassette, respectively, at the multipled elements of the genome of Saccharomyces cerevisiae strain D452-2. Fermentation parameters of engineered Saccharomyces cerevisiae strains in mixed sugar fermentations (glucose and xylose), overview; Scheffersomyces stipitis [Jo 2017]
- enzyme disruption mutant, produces under aerobic as well as oxygen-limited conditions a negligible amount of ethanol and converts xylose mainly to xylitol. Xylose consumption increases 5fold under aerobic compared with oxygen-limited conditions, reaching a production of 26g/l of xylitonl; Scheffersomyces stipitis [Jin 2005]
- solubility of highly expressed mutant enzymes increased 8- to 77fold after introduction of GroEL-GroES into Escherichia coli; Priestia megaterium [Bu 2005]
- D233A (loss of activity); Escherichia coli [Di Luccio 2007]
- D6A (19fold decreased ATPase activity compared to the wild type enzyme); Escherichia coli [Di Luccio 2007]
- DELTAxyl3 (strain FPL-YS30, D-xylulokinase mutant with deletion of gene xyl3, proposal of an alternative pathway mediating xylose assimilation via arabinitol and ribulose-5-phosphate that bypasses the xylulokinase step); Scheffersomyces stipitis [Rodrigues 2008]

Subunits:
- x * 42000, SDS-PAGE; Escherichia coli [Wungsintaweekul 2001]
- x * 51783, calculation from nucleotide sequence; Klebsiella pneumoniae [Feldmann 1991]
- x * 56000, calculated, x * 56000-58000, SDS-PAGE; Weizmannia coagulans [Zheng 2016]
- x * 58400, calculated from amino acid sequence; Homo sapiens [Bunker 2012]
- x * 60000, SDS-PAGE; Thermotoga maritima [Martin del Campo 2013]
- dimer (2 * 54000, SDS-PAGE); Klebsiella aerogenes, Parageobacillus caldoxylosilyticus [Neuberger 1981, Ahmad 2002]
- dimer (2 * 55000, dynamic light scattering); Escherichia coli [Di Luccio 2007]
- dimer (2 * 71000, SDS-PAGE); Scheffersomyces stipitis [Waites 1992]
- homodimer (2 * 55100, SDS-PAGE); Halorhabdus utahensis [Sutter 2020]
- monomer (1 * 57600, calculated); Mucor circinelloides [Komeda 2014]

Molecular weight:
- 110000 Da (dynamic light scattering); Escherichia coli [Di Luccio 2007]
- 110000 Da (gel filtration); Klebsiella aerogenes [Neuberger 1981]
- 110000-115000 Da (gel filtration); Parageobacillus caldoxylosilyticus [Ahmad 2002]
- 120000-130000 Da (gel filtration); Scheffersomyces stipitis [Waites 1992]
- 133000 Da; Halorhabdus utahensis [Sutter 2020]
- 42000 Da (x * 42000, SDS-PAGE); Escherichia coli [Wungsintaweekul 2001]
- 51783 Da (x * 51783, calculation from nucleotide sequence); Klebsiella pneumoniae [Feldmann 1991]
- 54000 Da (2 * 54000, SDS-PAGE); Klebsiella aerogenes, Parageobacillus caldoxylosilyticus [Neuberger 1981, Ahmad 2002]
- 55000 Da (2 * 55000, dynamic light scattering); Escherichia coli [Di Luccio 2007]
- 56000 Da; Weizmannia coagulans [Zheng 2016]
- 57600 Da; Mucor circinelloides [Komeda 2014]
- 58400 Da (x * 58400, calculated from amino acid sequence); Homo sapiens [Bunker 2012]
- 60000 Da (SDS-PAGE); Thermotoga maritima [Martin del Campo 2013]
- 61830 Da (calculated from amino acid sequence); Arabidopsis thaliana [Hemmerlin 2006]
- 65100 Da (gel filtration); Mucor circinelloides [Komeda 2014]
- 68000 Da (SDS-PAGE); Saccharomyces cerevisiae [Lee 2008]
- 68890 Da (calculated from amino acid sequence); Candida maltosa [Guo 2006]
- 71000 Da (2 * 71000, SDS-PAGE); Scheffersomyces stipitis [Waites 1992]

pH optimum:
- 7-7.9; Lactiplantibacillus pentosus [Stumpf 1956]
- 7.2-7.8; Scheffersomyces stipitis [Waites 1992]
- 7.5; Escherichia coli [Akinterinwa 2009a, Akinterinwa 2009b]
- 7.5 (assay at); Escherichia coli [Meijnen 2008]
- 8; Bos taurus, Parageobacillus caldoxylosilyticus, Weizmannia coagulans [Hickman 1958, Ahmad 2002, Zheng 2016]
- 8 (assay at); Halorhabdus utahensis [Sutter 2020]

pH range:
- 6-10 (about half-maximal activity at pH 6 and 10); Bos taurus [Hickman 1958]
- 6.7-9 (pH 6.7: about 50% of maximal activity, pH 9.0: about 75% of maximal activity); Parageobacillus caldoxylosilyticus [Ahmad 2002]

Temperature optimum:
- 30 °C; Scheffersomyces stipitis, Saccharomyces cerevisiae, Escherichia coli [Waites 1992, Matsushika 2008, Akinterinwa 2009a, Akinterinwa 2009b]
- 30 °C (assay at); Escherichia coli [Meijnen 2008]
- 37 °C (assay at); Halorhabdus utahensis [Sutter 2020]
- 65-75 °C; Parageobacillus caldoxylosilyticus [Ahmad 2002]
- 85 °C; Weizmannia coagulans, Thermotoga maritima [Zheng 2016, Martin del Campo 2013]

Temperature range:
- 10-40 °C (steady increase up to 30°C, rapid loss above, with 60% of maximal activity at 40°C); Scheffersomyces stipitis [Waites 1992]
- 30-77 °C (30°C: about 50% of maximal activity, 77°C: about 65% of maximal activity); Parageobacillus caldoxylosilyticus [Ahmad 2002]
- 37-38 °C; Ogataea angusta [Dmytruk 2008a]
- 45-48 °C; Ogataea angusta [Dmytruk 2008b]
- 65-95 °C (65°C: about 60% of maximal activity, 95°: about 60% of maximal activity); Thermotoga maritima [Martin del Campo 2013]

pH stability:
- 5.4 (5 min, 26% loss of activity at 53°C, inactivation at 60°C); Lactiplantibacillus pentosus [Stumpf 1956]
- 5.7 (5 min, 30% loss of activity at 53°C); Lactiplantibacillus pentosus [Stumpf 1956]
- 6.2 (5 min, 50% loss of activity at 53°C); Lactiplantibacillus pentosus [Stumpf 1956]
- 7 (5 min, 60% loss of activity at 53°C); Lactiplantibacillus pentosus [Stumpf 1956]
- 8 (5 min, 66% loss of activity at 53°C); Lactiplantibacillus pentosus [Stumpf 1956]
- 9 (5 h, 75% residual activity); Weizmannia coagulans [Zheng 2016]

Thermal stability:
- 10-50 °C (more than 50% of the optimum activity between 10°C and 50°C); Arabidopsis thaliana [Hemmerlin 2006]
- 4 °C (inactivation, only partially reversible by incubation at 37°C); Klebsiella aerogenes [Neuberger 1981]
- 53 °C (5 min, 66%, 60%, 50%, 30% or 26% loss of activity at pH 8, pH 7, pH 6.2, pH 5.7 and pH 5.4, respectively); Lactiplantibacillus pentosus [Stumpf 1956]
- 60 °C (5 min, inactivation at pH 5.4); Lactiplantibacillus pentosus [Stumpf 1956]
- 60 °C (degradation constants at 0.1 and 0.01 g/l xylulokinase at 60°C are 0.20/h and 0.35/h, respectively. The presence of 2 mM xylulose enhances the thermostability of 0.01 g/l xylulokinase, increasing degradation constants to 0.29/h); Thermotoga maritima [Martin del Campo 2013]
- 65 °C (30 min, Tris buffer, stable up to); Parageobacillus caldoxylosilyticus [Ahmad 2002]
- 70 °C (30 min, 50% loss of activity); Parageobacillus caldoxylosilyticus [Ahmad 2002]
- 75 °C (8 mM xylulose, 55% loss of activity after 30 min, 15% loss of activity after 5 min); Parageobacillus caldoxylosilyticus [Ahmad 2002]

Stability:
- D-xylulose, ATP, glycerol and EDTA stabilize; Klebsiella aerogenes [Simpson 1966]
- EDTA and MgCl2 partially stabilize; Scheffersomyces stipitis [Waites 1992]
- repeated freeze-thawing inactivates, sulfhydryl compounds do not stabilize; Bos taurus [Hickman 1958]

Storage:
- -12°C, ammonium sulfate precipitate, over 1 month; Bos taurus [Hickman 1958]
- -20°C, 1 month stable and 20% of original activity retained after 8 months; Scheffersomyces stipitis [Waites 1992]
- -20°C, about 30% of original activity retained after 4 years; Klebsiella aerogenes [Simpson 1966]
- -80°C, 50 mM Tris/HCl, pH 7.8, 12.5% (w/v) glycerol, 1 month; Saccharomyces cerevisiae [Lee 2008]
- 0°C, several months; Lactiplantibacillus pentosus [Stumpf 1956]
- 4°C, 1 mg protein/ml in 0.1 M potassium phosphate buffer, pH 7, 2 mM MgCl2, 0.1 mM EDTA, 0.1 mM PMSF, 10 mM 2-mercaptoethanol, 90% loss of activity within 18 h; Lactiplantibacillus pentosus [Stumpf 1956]
- 4°C, inactivation within 24 h; Scheffersomyces stipitis [Waites 1992]
- enzyme preparations are generally very unstable and lose their activity within a few days; Bos taurus [Hickman 1958]

Crystal structure:
- hanging drop vapor diffusion method, using 200 mM MES-KOH pH 6.0, 16% (w/v) PEG 6000; Homo sapiens [Bunker 2012]
- hanging drop vapour diffusion method using 1.5 M ammonium sulfate, 50 mM sodium citrate, pH 6, 1% (w/v) t-butanol and 25% (v/v) ethylene glycol, at 25°C; Escherichia coli [Di Luccio 2007]
- sitting drop vapor diffusion method, using 200 mM MES-KOH, pH 6.0, 16% (w/v) polyethylene glycol 6000, 0.3 mM NaN3; Homo sapiens [Bunker 2013]

Cloning:
- cloning and functional expression of enzymes from Escherichia coli in Pseudomonas putida; Escherichia coli [Meijnen 2008]
- expressed in Escherichia coli; Arabidopsis thaliana [Hemmerlin 2006]
- expressed in Escherichia coli BL21 Star (DE3); Thermotoga maritima [Martin del Campo 2013]
- expressed in Escherichia coli BL21(DE3) cells; Homo sapiens, Kluyveromyces marxianus [Bunker 2012, Bunker 2013, Wang 2011]
- expressed in Escherichia coli K12 strain NC260 harbouring multi-copy lambdaprbt-101 dal-201 prophage; Klebsiella aerogenes [Neuberger 1981]
- expressed in Escherichia coli strain PC07 with deleted xylB-gene and introduced plasmid with Escherichia coli xylB gene; Escherichia coli [Akinterinwa 2009b]
- expressed in Escherichia coli strain PC07, xyl3 gene from Pichia stipitis; Escherichia coli [Akinterinwa 2009a]
- expressed in Escherichia coli strain XL1-Blue (Stratagene); Saccharomyces cerevisiae [Lee 2008]
- expressed in Hansenula polymorpha strain CBS4732 double mutant with deleted genes of both XR (xylose reductase) and XDH (NAD-dependent xylitol dehydrogenase), expression driven by the Hansenula polymorpha glyceraldehyde-3-phosphate dehydrogenase promoter; Ogataea angusta [Dmytruk 2008a]
- expressed in Hansenula polymorpha strain CBS4732s leu2-2; Escherichia coli [Dmytruk 2008a]
- expressed in Saccharomyces cerevisiae strain D452-2, DNA from Saccharomyces cerevisiae strain S288C, strain D-XR/ARSdR with naturally occuring XK-activity; Saccharomyces cerevisiae [Matsushika 2008]
- expressed in Saccharomyces cerevisiae strain D452-2, DNA from Saccharomyces cerevisiae strain S288C, strain D-XR/ARSdR/XK with upegulated XK-activity, entire coding sequence of XK with PGK promoter and terminator inserted into pAUR101 shuttle vector (Takara Bio, Kyoto) integrating in Saccharomyces cerevisiae strain D452-2; Saccharomyces cerevisiae [Matsushika 2008]
- expressed in Saccharomyces cerevisiae strain D452-2, DNA from Saccharomyces cerevisiae strain S288C, strain D-XR/XDH with naturally occuring enzyme-activity; Saccharomyces cerevisiae [Matsushika 2008]
- expressed in Saccharomyces cerevisiae strain D452-2, DNA from Saccharomyces cerevisiae strain S288C, strain D-XR/XDH/XK with upegulated XK-activity, entire coding sequence of XK with PGK promoter and terminator inserted into pAUR101 shuttle vector integrating in Saccharomyces cerevisiae strain D452-2; Saccharomyces cerevisiae [Matsushika 2008]
- expressed in Saccharomyces cerevisiae strain DX23; Scheffersomyces stipitis [Kim 2013]
- expressed in Saccharomyces cerevisiae strain W303-1B and Escherichia coli strain TOP10; Candida maltosa [Guo 2006]
- expressed in Saccharomyces cerevisiae under the control of the glyceraldehyde 3-phosphate dehydrogenase promoter and terminator; Saccharomyces cerevisiae [Lee 2003]
- expressed in Zymobacter palmae; Escherichia coli [Yanase 2007]
- expression in Escherichia coli; Weizmannia coagulans, Mucor circinelloides [Zheng 2016, Komeda 2014]
- expression in Escherichia coli BL21(DE3); Saccharomyces cerevisiae [Hardt 2020]
- expression in Escherichia coli. Expression of XYL3 using its Pichia stipitis promoter increase Saccharomyces cerevisiae D-xylulose consumption 3fold and enables the transformants to produce ethanol from a mixture of xylulose and xylose, whereas the parental strain only accumulates xylitol. In vitro, D-xylulokinase activity in recombinant Saccharomyces cerevisiae is sixfold higher with a multicopy than with a single-copy XYL3 plasmid, but ethanol production decreases with increased copy number; Scheffersomyces stipitis [Jin 2002]
- gene xyl3, the xylose-metabolic gene XYL3 from Scheffersomyces stipitis is introduced into Saccharomyces cerevisiae; Scheffersomyces stipitis [Jo 2017]
- overexpression in Saccharomyces cerevisiae; Saccharomyces cerevisiae [Richard 2000]
- overexpression of the gene on Saccharomyces cerevisiae H158 and CEN-PK also expressing xylose reductase and xylitol dehydrogenase. Effect on fermentation of xylose and lignocellulosic hydrolysate; Saccharomyces cerevisiae [Johansson 2001]
- overexpression of xylulokinase in Saccharomyces cerevisiae is detrimental to cell growth on xylulose but not on glucose; Saccharomyces cerevisiae, Scheffersomyces stipitis [Jin 2003]
- recombinant XYL3 gene driven by the HpGAP promotor transformed into the recipient strain H. polymorpha; Ogataea angusta [Dmytruk 2008b]
- recombinant XYL3 gene driven by the HpGAP promotor transformed into the recipient strain Hansenula polymorpha; Ogataea angusta [Dmytruk 2008b]
- use of Pichia stipitis strain FPL-YS30 without D-xylulokinase-activity cause in the deletion of gene xyl3; Scheffersomyces stipitis [Rodrigues 2008]
- xylB gene expressed in Escherichia coli K12; Klebsiella pneumoniae [Feldmann 1991]

Purification:
- apo-enzyme and in complex with D-xylulose, ATP plus D-xylulose or 5-deoxy-5-fluoro-D-xylulose, nickel affinity column chromatography and Superdex 200 gel filtration; Homo sapiens [Bunker 2013]
- harvested cells resuspended in 50 mM Tris/HCl pH 7.8, solution after ultrasonically disruption centrifuged at 10000 *g for 30 min at 4°C, supernatant passed through immobilized metal affinity chromatography (5 ml) using the His-tag introduced into the C-terminal region of XK, purified enzyme dialyzed against 50 mM Tris/Hcl (pH 7.8) containing 12.5% (w/v) glycerol; Saccharomyces cerevisiae [Lee 2008]
- Ni-NTA column chromatography and Sephacryl S200 gel filtration; Kluyveromyces marxianus [Wang 2011]
- nickel affinity column chromatography and Superdex 200 gel filtration; Homo sapiens [Bunker 2012]
- partial; Lactiplantibacillus pentosus, Saccharomyces cerevisiae [Stumpf 1956, Richard 2000]
- partial purification using Sepharose-Q column chromatography; Arabidopsis thaliana [Hemmerlin 2006]
- recombinant enzyme; Escherichia coli [Wungsintaweekul 2001]

Application:
- biotechnology (putative use of lignocellulosic biomass as feedstock for the chemical industry); Escherichia coli [Meijnen 2008]
- synthesis (an effective conversion of xylulose to xylulose 5-phosphate catalyzed by the xylulokinase in Saccharomyces cerevisiae is considered to be essential for the development of an efficient and accelerated ethanol fermentation process from xylulose); Saccharomyces cerevisiae [Lee 2003]
- synthesis (commercial production of bioethanol from xylose using enzyme mutants with improved solubility expressed in presence of chaperonins GroEL-GroES); Priestia megaterium [Bu 2005]
- synthesis (construction of a Saccharomyces cerevisiae strain overexpressing GRE3-encoded NADPH-dependent aldose reductase and xylulokinase with a mutated strictly NADP+-dependent Pichia stipitis xylitol dehydrogenase. The recombinant strain efficiently ferments xylose and glucose mixture and the ethanol production is 21.4% higher than that of an isogenic constructed reference strain expressing Pichia stipitis xylose reductase. The yield of ethanol production increases from 0.395 g ethanol/g sugar to 0.435 g ethanol/g sugar after glucose depletion. Xylitol accumulation (0.6% of total sugar) is considerably lower than that of the reference strain (4.8% of total sugar)); Saccharomyces cerevisiae [Khattab 2014]
- synthesis (overexpression of enzyme, 3fold higher expression does not result in any increase in rate of growth or xylose metabolism); Zymomonas mobilis [Jeon 2005]
- synthesis (silencing of gene expression with an antisense construct decreases D-xylulokinase activity after 48 h of incubation, leading to an increase in xylitol production from undetectable levels in wild-type to 8.6 mM); Trichoderma reesei [Hong 2014]
- synthesis (xylulokinase and xylose isomerase are overexpressed in Klebsiella oxytoca HP1 to enhance hydrogen production by the fermentation of xylose. The recombinant strains exhibit higher enzyme activity compared with the wild-type strain. Hydrogen production from pure xylose, xylose/glucose mixtures and bamboo stalk hydrolysate is significantly enhanced. The hydrogen yield per mole substrate in strains expressing xylulokinase and xylose isomerase reaches 1.93 and 2.46 mol H2/mol xylose, respectively in pure xylose, while the value for the wild strain is 1.68 mol H2/mol xylose. Relative to the wild type, hydrogen yield from 1 g of preprocessed bamboo powder increases by 33.04 upon overexpression of xylulokinase); Klebsiella oxytoca [Wu 2014]

Names used:
- 1-deoxy-D-xylulokinase; Arabidopsis thaliana [Hemmerlin 2006]
- ATP/polyphosphate xylulokinase; Thermotoga maritima [Martin del Campo 2013]
- D-xululokinase; Scheffersomyces stipitis [Jo 2017]
- D-xylulokinase; Saccharomyces cerevisiae, Candida maltosa, Homo sapiens, Kluyveromyces marxianus [Ni 2007, Guo 2006, Lee 2008, Bunker 2012, Bunker 2013, Wang 2011]
- D-xylulose kinase; Arabidopsis thaliana [Hemmerlin 2006]
- DXK; Arabidopsis thaliana [Hemmerlin 2006]
- Huta_2446; Halorhabdus utahensis [Sutter 2020]
- TM0116; Thermotoga maritima [Martin del Campo 2013]
- XK-1; Arabidopsis thaliana [Hemmerlin 2006]
- XKS1; Saccharomyces cerevisiae [Ni 2007, Hardt 2020]
- XyiH; Trichoderma reesei [Hong 2014]
- XYL3; Candida maltosa, Scheffersomyces stipitis, Kluyveromyces marxianus, Mucor circinelloides [Guo 2006, Kim 2013, Wang 2011, Komeda 2014, Jo 2017]
- XylB; Weizmannia coagulans, Corynebacterium glutamicum [Zheng 2016, Radek 2016]
- xylulokinase; Escherichia coli [Meijnen 2008]

References:
[Neuberger 1981] Neuberger, M.S.; Hartley, B.S.; Walker, J.E. Purification and properties of D-ribulokinase and D-xylulokinase from Klebsiella aerogenes (1981), Biochem. J., 193, 513-524.
[Simpson 1966] Simpson, F.J. D-Xylulokinase (1966), Methods Enzymol., 9, 454-458.
[Hickman 1958] Hickman, J.; Ashwell, G. Purification and properties of D-xylulokinase in liver (1958), J. Biol. Chem., 232, 737-748.
[Stumpf 1956] Stumpf, P.K.; Horecker, B.L. The role of xylulose 5-phosphate in xylose metabolism of lactobacillus pentosus (1956), J. Biol. Chem., 218, 753-768.
[Waites 1992] Waites, M.J.; Flanagan, T. Purification and characterization of D-xylulokinase from the pentose-fermenting yeast Pichia stipitis NCYC 1541 (1992), Enzyme Microb. Technol., 14, 975-979.
[Feldmann 1991] Feldmann, S.; Sahm, H.; Sprenger, G.A. Cloning and expression of the genes for xylose isomerase and xylulokinase from Klebsiella pneumoniae 1033 in Escherichia coli K12 (1991), Mol. Gen. Genet., 234, 201-210.
[Wungsintaweekul 2001] Wungsintaweekul, J.; Herz, S.; Hecht, S.; Eisenreich, W.; Feicht, R.; Rohdich, F.; Bacher, A.; Zenk, M.H. Phosphorylation of 1-deoxy-D-xylulose by D-xylulokinase of Escherichia coli (2001), Eur. J. Biochem., 268, 310-316.
[Johansson 2001] Johansson, B.; Christensson, C.; Hobley, T.; Hahn-Hagerdal, B. Xylulokinase overexpression in two strains of Saccharomyces cerevisiae also expressing xylose reductase and xylitol dehydrogenase and its effect on fermentation of xylose and lignocellulosic hydrolysate (2001), Appl. Environ. Microbiol., 67, 4249-4255.
[Ahmad 2002] Ahmad, S.; Scopes, R.K. Isolation and properties of a constitutive D-xylulokinase from a novel thermophilic Saccharococcus caldoxylosilyticus DSM 12041 (ATCC 700356) (2002), Enzyme Microb. Technol., 30, 627-632.
[Richard 2000] Richard, P.; Toivari, M.H.; Penttila, M. The role of xylulokinase in Saccharomyces cerevisiae xylulose catabolism (2000), FEMS Microbiol. Lett., 190, 39-43.
[Lee 2003] Lee, T.H.; Kim, M.D.; Park, Y.C.; Bae, S.M.; Ryu, Y.W.; Seo, J.H. Effects of xylulokinase activity on ethanol production from D-xylulose by recombinant Saccharomyces cerevisiae (2003), J. Appl. Microbiol., 95, 847-852.
[Jeppsson 1996] Jeppsson, H.; Yu, S.; Hahn-Hagerdal, B. Xylulose and glucose fermentation by Saccharomyces cerevisiae in chemostat culture (1996), Appl. Environ. Microbiol., 62, 1705-1709.
[Jin 2003] Jin, Y.S.; Ni, H.; Laplaza, J.M.; Jeffries, T.W. Optimal growth and ethanol production from xylose by recombinant Saccharomyces cerevisiae require moderate D-xylulokinase activity (2003), Appl. Environ. Microbiol., 69, 495-503.
[Jin 2002] Jin, Y.S.; Jones, S.; Shi, N.Q.; Jeffries, T.W. Molecular cloning of XYL3 (D-xylulokinase) from Pichia stipitis and characterization of its physiological function (2002), Appl. Environ. Microbiol., 68, 1232-1239.
[Jin 2005] Jin, Y.S.; Cruz, J.; Jeffries, T.W. Xylitol production by a Pichia stipitis D-xylulokinase mutant (2005), Appl. Microbiol. Biotechnol., 68, 42-45.
[Jeon 2005] Jeon, Y.J.; Svenson, C.J.; Rogers, P.L. Over-expression of xylulokinase in a xylose-metabolising recombinant strain of Zymomonas mobilis (2005), FEMS Microbiol. Lett., 244, 85-92.
[Bu 2005] Bu, S.; Tsang, P.W.; Fu, R.Z. GroEL-GroES solubilizes abundantly expressed xylulokinase in Escherichia coli (2005), J. Appl. Microbiol., 98, 210-215.
[Ni 2007] Ni, H.; Laplaza, J.M.; Jeffries, T.W. Transposon mutagenesis to improve the growth of recombinant Saccharomyces cerevisiae on D-xylose (2007), Appl. Environ. Microbiol., 73, 2061-2066.
[Yanase 2007] Yanase, H.; Sato, D.; Yamamoto, K.; Matsuda, S.; Yamamoto, S.; Okamoto, K. Genetic engineering of Zymobacter palmae for production of ethanol from xylose (2007), Appl. Environ. Microbiol., 73, 2592-2599.
[Dmytruk 2008a] Dmytruk, O.V.; Voronovsky, A.Y.; Abbas, C.A.; Dmytruk, K.V.; Ishchuk, O.P.; Sibirny, A.A. Overexpression of bacterial xylose isomerase and yeast host xylulokinase improves xylose alcoholic fermentation in the thermotolerant yeast Hansenula polymorpha (2008), FEMS Yeast Res., 8, 165-173.
[Guo 2006] Guo, C.; He, P.; Lu, D.; Shen, A.; Jiang, N. Cloning and molecular characterization of a gene coding D-xylulokinase (CmXYL3) from Candida maltosa (2006), J. Appl. Microbiol., 101, 139-150.
[Di Luccio 2007] Di Luccio, E.; Petschacher, B.; Voegtli, J.; Chou, H.T.; Stahlberg, H.; Nidetzky, B.; Wilson, D.K. Structural and kinetic studies of induced fit in xylulose kinase from Escherichia coli (2007), J. Mol. Biol., 365, 783-798.
[Hemmerlin 2006] Hemmerlin, A.; Tritsch, D.; Hartmann, M.; Pacaud, K.; Hoeffler, J.F.; van Dorsselaer, A.; Rohmer, M.; Bach, T.J. A cytosolic Arabidopsis D-xylulose kinase catalyzes the phosphorylation of 1-deoxy-D-xylulose into a precursor of the plastidial isoprenoid pathway (2006), Plant Physiol., 142, 441-457.
[Rodrigues 2008] Rodrigues, R.C.; Lu, C.; Lin, B.; Jeffries, T.W. Fermentation kinetics for xylitol production by a Pichia stipitis D-xylulokinase mutant previously grown in spent sulfite liquor (2008), Appl. Biochem. Biotechnol., 148, 199-209.
[Lee 2008] Lee, J.Y.; Cheong, D.E.; Kim, G.J. A novel assay system for the measurement of transketolase activity using xylulokinase from Saccharomyces cerevisiae (2008), Biotechnol. Lett., 30, 899-904.
[Matsushika 2008] Matsushika, A.; Watanabe, S.; Kodaki, T.; Makino, K.; Sawayama, S. Bioethanol production from xylose by recombinant Saccharomyces cerevisiae expressing xylose reductase, NADP(+)-dependent xylitol dehydrogenase, and xylulokinase (2008), J. Biosci. Bioeng., 105, 296-299.
[Akinterinwa 2009a] Akinterinwa, O.; Cirino, P.C. Heterologous expression of d-xylulokinase from Pichia stipitis enables high levels of xylitol production by engineered Escherichia coli growing on xylose (2009), Metab. Eng., 11, 45-55.
[Akinterinwa 2009b] Akinterinwa, O.; Cirino, P.C. Heterologous expression of d-xylulokinase from Pichia stipitis enables high levels of xylitol production by engineered Escherichia coli growing on xylose (2009), Metab. Eng., 11, 48-55.
[Dmytruk 2008b] Dmytruk, O.V.; Dmytruk, K.V.; Abbas, C.A.; Voronovsky, A.Y.; Sibirny, A.A. Engineering of xylose reductase and overexpression of xylitol dehydrogenase and xylulokinase improves xylose alcoholic fermentation in the thermotolerant yeast Hansenula polymorpha (2008), Microb. Cell Fact., 7, 21.
[Meijnen 2008] Meijnen, J.P.; de Winde, J.H.; Ruijssenaars, H.J. Engineering Pseudomonas putida S12 for efficient utilization of D-xylose and L-arabinose (2008), Appl. Environ. Microbiol., 74, 5031-5037.
[Bunker 2012] Bunker, R.D.; Dickson, J.M.; Caradoc-Davies, T.T.; Loomes, K.M.; Baker, E.N. Use of a repetitive seeding protocol to obtain diffraction-quality crystals of a putative human D-xylulokinase (2012), Acta Crystallogr. Sect. F, 68, 1259-1262.
[Kim 2013] Kim, S.R.; Kwee, N.R.; Kim, H.; Jin, Y.S. Feasibility of xylose fermentation by engineered Saccharomyces cerevisiae overexpressing endogenous aldose reductase (GRE3), xylitol dehydrogenase (XYL2) and xylulokinase (XYL3) from Scheffersomyces stipitis (2013), FEMS Yeast Res., 13, 312-321.
[Bunker 2013] Bunker, R.D.; Bulloch, E.M.; Dickson, J.M.; Loomes, K.M.; Baker, E.N. Structure and function of human xylulokinase, an enzyme with important roles in carbohydrate metabolism (2013), J. Biol. Chem., 288, 1643-1652.
[Wang 2011] Wang, R.; Zhang, L.; Wang, D.; Gao, X.; Hong, J. Identification of a xylulokinase catalyzing xylulose phosphorylation in the xylose metabolic pathway of Kluyveromyces marxianus NBRC1777 (2011), J. Ind. Microbiol. Biotechnol., 38, 1739-1746.
[Hong 2014] Hong, Y.; Dashtban, M.; Kepka, G.; Chen, S.; Qin, W. Overexpression of D-xylose reductase (xyl 1) gene and antisense inhibition of D-xylulokinase (xyiH) gene increase xylitol production in Trichoderma reesei (2014), BioMed Res. Int., 2014, 169705.
[Zheng 2016] Zheng, Z.; Lin, X.; Jiang, T.; Ye, W.; Ouyang, J. Genomic analysis of a xylose operon and characterization of novel xylose isomerase and xylulokinase from Bacillus coagulans NL01 (2016), Biotechnol. Lett., 38, 1331-1339.
[Komeda 2014] Komeda, H.; Yamasaki-Yashiki, S.; Hoshino, K.; Asano, Y. Identification and characterization of D-xylulokinase from the D-xylose-fermenting fungus, Mucor circinelloides (2014), FEMS Microbiol. Lett., 360, 51-61.
[Wu 2014] Wu, X.; Huang, G.; Bai, L.; Long, M.; Chen, Q. Enhanced hydrogen production from xylose and bamboo stalk hydrolysate by overexpression of xylulokinase and xylose isomerase in Klebsiella oxytoca HP1 (2014), Int. J. Hydrogen Energy, 39, 221-230.
[Khattab 2014] Khattab, S.; Kodaki, T. Efficient bioethanol production by overexpression of endogenous Saccharomyces cerevisiae xylulokinase and NADPH-dependent aldose reductase with mutated strictly NADP+-dependent Pichia stipitis xylitol dehydrogenase (2014), Process Biochem., 49, 1838-1842.
[Martin del Campo 2013] Martin del Campo, J.; Chun, Y.; Kim, J.; Patino, R.; Zhang, Y. Discovery and characterization of a novel ATP/polyphosphate xylulokinase from a hyperthermophilic bacterium Thermotoga maritima (2013), J. Ind. Microbiol. Biotechnol., 40, 661-669 .
[Hardt 2020] Hardt, N.; Kind, S.; Schoenenberger, B.; Eggert, T.; Obkircher, M.; Wohlgemuth, R. Facile synthesis of D-xylulose-5-phosphate and L-xylulose-5-phosphate by xylulokinase-catalyzed phosphorylation (2020), Biocatal. Biotransform., 38, 35-45 .
[Jo 2017] Jo, J.H.; Park, Y.C.; Jin, Y.S.; Seo, J.H. Construction of efficient xylose-fermenting Saccharomyces cerevisiae through a synthetic isozyme system of xylose reductase from Scheffersomyces stipitis (2017), Biores. Technol., 241, 88-94 .
[Sutter 2020] Sutter, J.M.; Johnsen, U.; Reinhardt, A.; Schoenheit, P. Pentose degradation in archaea Halorhabdus species degrade D-xylose, L-arabinose and D-ribose via bacterial-type pathways (2020), Extremophiles, 24, 759-772 .
[Radek 2016] Radek, A.; Mueller, M.F.; Gaetgens, J.; Eggeling, L.; Krumbach, K.; Marienhagen, J.; Noack, S. Formation of xylitol and xylitol-5-phosphate and its impact on growth of D-xylose-utilizing Corynebacterium glutamicum strains (2016), J. Biotechnol., 231, 160-166 .